MNXR102839: Phosphatidylinositol 4-kinase (C18:2,C18 1)

Reaction: 1-Phosphatidyl-1D-myo-inositol 4-phosphate (homo sapiens, C18:2, C18:1) + ADP = Phosphatidylinositol (homo sapiens, C18:2, C18:1) + ATP
Not balanced or not checked.
Compounds:
- 1-Phosphatidyl-1D-myo-inositol 4-phosphate (homo sapiens, C18:2, C18:1) (MNXM146482; biggM:pail4p_hs_18_2_18_1)
- ADP (MNXM40333; chebi:456216), C10H12N5O10P2, charge -3, SMILES NC1=NC=NC2=C1N=CN2[C@@H]1O[C@H](COP(=O)([O-])OP(=O)([O-])[O-])[C@@H](O)[C@H]1O
- Phosphatidylinositol (homo sapiens, C18:2, C18:1) (MNXM147286; biggM:pail_hs_18_2_18_1)
- ATP (MNXM3; chebi:30616), C10H12N5O13P3, charge -4, SMILES NC1=NC=NC2=C1N=CN2[C@@H]1O[C@H](COP(=O)([O-])OP(=O)([O-])OP(=O)([O-])[O-])[C@@H](O)[C@H]1O

The same reaction in each source database:
- BiGG PIK4_18_2_18_1 (Phosphatidylinositol 4-kinase (C18:2,C18 1)): ADP C10H12N5O10P2 + H+ + 1-Phosphatidyl-1D-myo-inositol 4-phosphate (homo sapiens, C18:2, C18:1) = ATP C10H12N5O13P3 + Phosphatidylinositol (homo sapiens, C18:2, C18:1)
